EC 4.6.1.2: guanylate cyclase (BRENDA) (part 1 of 20)
Reaction: GTP = 3',5'-cyclic GMP + diphosphate
Class: guanylate cyclase
KEGG pathways: Purine metabolism
BRENDA pathways: purine metabolism

Protein:
- Dictyostelium discoideum, Tetrahymena pyriformis, Bos taurus, Rattus norvegicus, Homo sapiens, Mus musculus, Escherichia coli, Caulobacter vibrioides, Manduca sexta, Oryctolagus cuniculus, Paramecium tetraurelia, Paramecium tetraurelia 51s, Drosophila melanogaster, Callithrix jacchus, Macaca fascicularis, Macaca mulatta, Caldanaerobacter subterraneus subsp. tengcongensis, Clostridium botulinum, Vibrio cholerae serotype O1, Legionella pneumophila, Nostoc punctiforme, Anopheles gambiae, Apis mellifera, Bombyx mori, Caenorhabditis elegans, Drosophila pseudoobscura, Tribolium castaneum, Arabidopsis thaliana, Sus scrofa, Cavia porcellus, Canis lupus familiaris, Mustela putorius furo, Cricetinae, Danio rerio, Asterias forbesi, Patiria pectinifera, Tetrahymena thermophila, Tetrahymena thermophila B2086, Ovis aries, Naegleria gruberi, Turneriella parva, Turneriella parva DSM 21527, Blastocladiella emersonii, Mammalia [Janssens 1988, Nagao 1987, Kaever 1984, Ohlstein 1982, Gorczyca 1994, Gerzer 1981, Zwiller 1981, Spruill 1979, Fleischman 1979, Braughler 1979, Garbers 1979, Tsai 1978, Nakane 1978, Krishnan 1978, Asano 1977, Craven 1976, Durham 1976, Neer 1975, Macchia 1975, De Jonge 1975, Boehme 1974, White 1974, Chrisman 1975, Hakki 1990, Sun 1974]
- further papers [Hardman 1969, Hoenicka 1999, Serfass 1998, Mayer 1995, Nighorn 1999, Hayashi 1991, Koch 1991, Bruene 1990, Wolbring 1999, Hakki 1993, Ivanova 1990, Schrammel 1996, Bocanera 1999, Stone 1994, Aparicio 1995, Grabow 1996, Li 1998, Chhajlani 1989, Tomita 1997, Horio 1991, Chang 1990, Waldman 1991, Muelsch 1991, Humbert 1991, Borges 2001]
- further papers [Serfass 2001, Kosarikov 2001, Koglin 2004, Vijayachandra 2000, Lamothe 2004, Hwang 2003, Schmidt 2003, Koglin 2003, Sitaramayya 2002, Rambotti 2002, Martin 2003, Ruiz-Stewart 2004, Yamazaki 2005, Derbyshire 2005, Karow 2005, Winger 2005, Schmidt 2004, Linder 2004, Gille 2004, Zhou 2004, Chang 2005, Russwurm 2005, Cary 2005, Duda 2008, Huang 2007]
- further papers [Madhani 2006, Bidmon 2006, Poulos 2006, Mueller 2006, Huang 2006, Isenberg 2006, Yazawa 2006, Boon 2006, Martin 2006, Winger 2007, Pifarre 2007, Vermehren 2006, Alfonzo 2006, Pitari 2006, Rothkegel 2007, Kwezi 2007, Hodson 2006, Mingone 2008, Cabilla 2009, Zhou 2008a, Perkins 2009, Egemnazarov 2008, Zhou 2008b, Singh 2009, Rosenzweig 2009]
- further papers [Derbyshire 2008, Capece 2008, Coffey 2008, Antosova 2008, Tian 2008, Kumar 2009, El-Awady 2008, Haramis 2008, Hoenicka 2008, Brahmajothi 2008, Sayed 2008, Schreier 2008, Schermuly 2008, Grimminger 2009, Jankowska 2008, Bolin 2009, Stasch 2009, Schmidt 2009, Zhang 2008, Ellis 2008, Tesmer 2008, Roy 2008, Marro 2008, Peshenko 2008, Maron 2009]

References:
[Janssens 1988] Janssens, P.M.V.; de Jong, C.C.C. A magnesium-dependent guanylate cyclase in cell-free preparations of Dictyostelium discoideum (1988), Biochem. Biophys. Res. Commun., 150, 405-411.
[Nagao 1987] Nagao,S.; Nozawa, Y. Properties of digitonin-solubilized calmodulin-dependent guanylate cyclase from the plasma membranes of Tetrahymena pyriformis NT-1 cells (1987), Arch. Biochem. Biophys., 252, 179-187.
[Kaever 1984] Kaever, V.; Szamel, M.; Goppelt, M.; Resch, K. Characterization and subcellular localization of nucleotide cyclases in calf thymus lymphocytes (1984), Biochim. Biophys. Acta, 776, 133-143.
[Ohlstein 1982] Ohlstein, E.H.; Wood, K.S.; Ignarro, L.J. Purification and properties of heme-deficient hepatic soluble guanylate cyclase: effects of heme and other factors on enzyme activation by NO, NO-heme, and protoporphyrin IX (1982), Arch. Biochem. Biophys., 218, 187-198.
[Gorczyca 1994] Gorczyca, W.A.; VanHooser, J.P.; Palczewski, K. Nucleotide inhibitors and activators of retinal guanylyl cyclase (1994), Biochemistry, 33, 3217-3222.
[Gerzer 1981] Gerzer, R.; Hofmann, F.; Schultz, G. Purification of a soluble, sodium-nitroprusside-stimulated guanylate cyclase from bovine lung (1981), Eur. J. Biochem., 116, 479-486.
[Zwiller 1981] Zwiller, J.; Basset, P.; Mandel, P. Rat brain guanylate cyclase. Purification, amphiphilic properties and immunological characterization (1981), Biochim. Biophys. Acta, 658, 64-75.
[Spruill 1979] Spruill, W.A.; Steiner, A.L.; Earp, H.S. Characterization of rat testicular guanylate cyclase during development (1979), Biochim. Biophys. Acta, 587, 484-494.
[Fleischman 1979] Fleischman, D.; Denisevich, M. Guanylate cyclase of isolated bovine retinal rod axonemes (1979), Biochemistry, 18, 5060-5066.
[Braughler 1979] Braughler, J.M.; Mittal, C.K.; Murad, F. Purification of soluble guanylate cyclase from rat liver (1979), Proc. Natl. Acad. Sci. USA, 76, 219-222.
[Garbers 1979] Garbers, D.L. Purification of soluble guanylate cyclase from rat lung (1979), J. Biol. Chem., 254, 240-243.
[Tsai 1978] Tsai, S.C.; Manganiello, V.C.; Vaughan, M. Purification of guanylate cyclase from rat liver supernatant (1978), J. Biol. Chem., 253, 8452-8457.
[Nakane 1978] Nakane, M.; Deguchi, T. Purification and properties of guanylate cyclase from the synaptosomal soluble fraction of rat brain (1978), Biochim. Biophys. Acta, 525, 275-285.
[Krishnan 1978] Krishnan, N.; Fletcher, R.T.; Chader, G.J.; Krishna, G. Characterization of guanylate cyclase of rod outer segments of the bovine retina (1978), Biochim. Biophys. Acta, 523, 506-515.
[Asano 1977] Asano, T.; Hidaka, H. Purification of guanylate cyclase from human platelets and effect of arachidonic acid peroxide (1977), Biochem. Biophys. Res. Commun., 78, 910-918.
[Craven 1976] Craven, P.A.; DeRubertis, F.R. Properties and subcellular distribution of guanylate cyclase activity in rat renal medulla: correlation with tissue content of guanosine 3 ,5 -monophosphate (1976), Biochemistry, 15, 5131-5137.
[Durham 1976] Durham, J.P. Guanylate cyclase: assay and properties of the particulate and supernatant enzymes in mouse parotid (1976), Eur. J. Biochem., 61, 535-544.
[Neer 1975] Neer, E.J.; Sukiennnik, E.A. Guanylate cyclase from the rat renal medulla. Physical properties and comparison with adenylate cyclase (1975), J. Biol. Chem., 250, 7905-7909.
[Macchia 1975] Macchia, V.; Varrone, S.; Weissbach, H.; Miller, D.L.; Pastan, I. Guanylate cyclase in Escherichia coli. Purification and properties (1975), J. Biol. Chem., 250, 6214-6217.
[De Jonge 1975] De Jonge, H.R. Properties of guanylate cyclase and levels of cyclic GMP in rat small intestinal villous and crypt cells (1975), FEBS Lett., 55, 143-152.
[Boehme 1974] Boehme, E.; Jung, R.; Mechler, I. Guanylate cyclase in human platelets (1974), Methods Enzymol., 38C, 199-202.
[White 1974] White, A.A.; Zenser, T.V. Preparation and characterization of guanylate cyclase from bovine lung (1974), Methods Enzymol., 38C, 192-195.
[Chrisman 1975] Chrisman, T.D.; Garbers, D.L.; Parks, M.A.; Hardman, J.G. Characterization of particulate and soluble guanylate cyclases from rat lung (1975), J. Biol. Chem., 250, 374-381.
[Hakki 1990] Hakki, S.; Sitaramayya, A. Guanylate cyclase from bovine rod outer segments: solubilization, partial purification, and regulation by inorganic pyrophosphate (1990), Biochemistry, 29, 1088-1094.
[Sun 1974] Sun, I.C.; Shapiro, L.; Rosen, O.M. Purification and characterization of guanylate cyclase from Caulobacter crescentus (1974), Biochem. Biophys. Res. Commun., 61, 193-203.
[Hardman 1969] Hardman, J.C.; Sutherland, E.W. Guanyl cyclase, an enzyme catalyzing the formation of guanosine 3 ,5 -monophosphate from guanosine trihosphate (1969), J. Biol. Chem., 244, 6363-6370.
[Hoenicka 1999] Hoenicka, M.; Becker, E.M.; Apeler, H.; Sirichoke, T.; Schroeder, H.; Gerzer, R.; Stasch, J.P. Purified soluble guanylyl cyclase expressed in a baculovirus/Sf9 system: stimulation by YC-1, nitric oxide, and carbon monoxide (1999), J. Mol. Med., 77, 14-23.
[Serfass 1998] Serfass, L.; Burstyn, J.N. Effect of heme oxygenase inhibitors on soluble guanylyl cyclase activity (1998), Arch. Biochem. Biophys., 359, 8-16.
[Mayer 1995] Mayer, B.; Schrammel, A.; Klatt, P.; Koesling, D.; Schmidt, K. Peroxynitrite-induced accumulation of cyclic GMP in endothelial cells and stimulation of purified soluble guanylyl cyclase (1995), J. Biol. Chem., 29, 17355-17360.
[Nighorn 1999] Nighorn, A.; Byrnes, K.A.; Morton, D.B. Identification and characterization of a novel beta subunit of soluble guanylyl cyclase that is active in the absence of a second subunit and is relatively insensitive to nitric oxide (1999), J. Biol. Chem., 274, 2525-2531.
[Hayashi 1991] Hayashi, F.; Yamazaki, A. Polymorphism in purified guanylate cyclase from vertebrate rod photoreceptors (1991), Proc. Natl. Acad. Sci. USA, 88, 4746-4750.
[Koch 1991] Koch, K.W. Purification and identification of photoreceptor guanylate cyclase (1991), J. Biol. Chem., 266, 8634-8637.
[Bruene 1990] Bruene, B.; Schmidt, K.U.; Ullrich, V. Activation of soluble guanylate cyclase by carbon monoxide and inhibition by superoxide anion (1990), Eur. J. Biochem., 192, 683-688.
[Wolbring 1999] Wolbring, G.; Baehr, W.; Palczewski, K.; Schnetkamp, P.P. Light inhibition of bovine retinal rod guanylyl cyclase mediated by beta gamma-transducin (1999), Biochemistry, 38, 2611-2616.
[Hakki 1993] Hakki, S.; Crane, M.; Hugues, M.; O'Hanley, P.; Waldman, S.A. Solubilization and characterization of functionally coupled Escherichia coli heat-stable toxin receptors and particulate guanylate cyclase associated with the cytoskeleton compartment of intestinal membranes (1993), Int. J. Biochem., 25, 557-566.
[Ivanova 1990] Ivanova, K.; Heim, J.M.; Gerzer, R. Kinetic characterization of atrial natriuretic factor-sensitive particulate guanylate cyclase (1990), Eur. J. Pharmacol., 189, 317-326.
[Schrammel 1996] Schrammel, D.; Koesling, D.; Gorren, A.C.F.; Chevion, M.; Schmidt, K.; Mayer, B. Inhibition of purified soluble guanylyl cyclase by copper ions (1996), Biochem. Pharmacol., 52, 1041-1045.
[Bocanera 1999] Bocanera, L.V.; Martinetto, H.; Flawia, M.M.; Pisarev, M.A. Partial characterization of guanylyl cyclase activity in calf thyroid (1999), Endocr. Res., 25, 215-228.
[Stone 1994] Stone, J.R.; Marletta, M.A. Soluble guanylate cyclase from bovine lung: activation with nitric oxide and carbon monoxide and spectral characterization of the ferrous and ferric states (1994), Biochemistry, 33, 5636-5640.
[Aparicio 1995] Aparicio, J.G.; Applebury, M.L. The bovine photoreceptor outer segment guanylate cyclase: purification, kinetic properties, and molecular size (1995), Protein Expr. Purif., 6, 501-511.
[Grabow 1996] Grabow, M.; Chakraborty, G.; Ledeen, R.W. Characterization of guanylyl cyclase in purified myelin (1996), Neurochem. Res., 21, 457-462.
[Li 1998] Li, P.L.; Jin, M.W.; Campbell, W.B. Effect of selective inhibition of soluble guanylyl cyclase on the K(Ca) channel activity in coronary artery smooth muscle (1998), Hypertension, 31, 303-308.
[Chhajlani 1989] Chhajlani, V.; Axelsson, K.; Ahlner, J.; Wikberg, J.E.S. Purification of soluble guanylate cyclase enzyme from human platelets (1989), Biochem. Int., 19, 1039-1044.
[Tomita 1997] Tomita, T.; Tsuyama, S.; Imai, Y.; Kitagawa, T. Purification of bovine soluble guanylate cyclase and ADP-ribosylation on its small subunit by bacterial toxins (1997), J. Biochem., 122, 531-536.
[Horio 1991] Horio, Y.; Murad, F. Purification of guanylyl cyclase from rod outer segments (1991), Biochim. Biophys. Acta, 1133, 81-88.
[Chang 1990] Chang, C.H.; Kohse, K.P.; Chang, B.; Hirata, M.; Jiang, B.; Douglas, J.E.; Murad, F. Characterization of ATP-stimulated guanylate cyclase activation in rat lung membranes (1990), Biochim. Biophys. Acta, 1052, 159-165.
[Waldman 1991] Waldman, S.A.; Leitman, D.C.; Murad, F. Immunoaffinity purification of soluble guanylyl cyclase (1991), Methods Enzymol., 195, 391-396.
[Muelsch 1991] Muelsch, A.; Gerzer, R. Purification of heme-containing soluble guanylyl cyclase (1991), Methods Enzymol., 195, 377-383.
[Humbert 1991] Humbert, P.; Niroomand, F.; Fischer, G.; Mayer, B.; Koesling, D.; Hinsch, K.D.; Schultz, G.; Boehme, E. Preparation of soluble guanylyl cyclase from bovine lung by immunoaffinity chromatography (1991), Methods Enzymol., 195, 384-389.
[Borges 2001] Borges, A.; de Villarroel, S.S.; Winand, N.J.; de Becemberg, I.L.; Alfonzo, M.J.; de Alfonzo, R.G. Molecular and biochemical characterization of a CNP-sensitive guanylyl cyclase in bovine tracheal smooth muscle (2001), Am. J. Respir. Cell Mol. Biol., 25, 98-103.
[Serfass 2001] Serfass, L.; Carr, H.S.; Aschenbrenner, L.M.; Burstyn, J.N. Calcium ion downregulates soluble guanylyl cyclase activity: Evidence for a two-metal ion catalytic mechanism (2001), Arch. Biochem. Biophys., 387, 47-56.
[Kosarikov 2001] Kosarikov, D.N.; Young, P.; Uversky, V.N.; Gerber, N.C. Human soluble guanylate cyclase: functional expression, purification and structural characterization (2001), Arch. Biochem. Biophys., 388, 185-197.
[Koglin 2004] Koglin, M.; Behrends, S. Native human nitric oxide sensitive guanylyl cyclase: purification and characterization (2004), Biochem. Pharmacol., 67, 1579-1585.
[Vijayachandra 2000] Vijayachandra, K.; Guruprasad, M.; Bhandari, R.; Manjunath, U.H.; Somesh, B.P.; Srinivasan, N.; Suguna, K.; Visweswariah, S.S. Biochemical characterization of the intracellular domain of the human guanylyl cyclase C receptor provides evidence for a catalytically active homotrimer (2000), Biochemistry, 39, 16075-16083.
[Lamothe 2004] Lamothe, M.; Chang, F.J.; Balashova, N.; Shirokov, R.; Beuve, A. Functional Characterization of Nitric Oxide and YC-1 Activation of Soluble Guanylyl Cyclase: Structural Implication for the YC-1 Binding Site? (2004), Biochemistry, 43, 3039-3048.
[Hwang 2003] Hwang, J.Y.; Lange, C.; Helten, A.; Hoeppner-Heitmann, D.; Duda, T.; Sharma, R.K.; Koch, K.W. Regulatory modes of rod outer segment membrane guanylate cyclase differ in catalytic efficiency and Ca2+-sensitivity (2003), Eur. J. Biochem., 270, 3814-3821.
[Schmidt 2003] Schmidt, P.; Schramm, M.; Schroder, H.; Stasch, J.P. Mechanisms of nitric oxide independent activation of soluble guanylyl cyclase (2003), Eur. J. Pharmacol., 468, 167-174.
[Koglin 2003] Koglin, M.; Behrends, S. A Functional domain of the a1 subunit of soluble guanylyl cyclase is necessary for activation of the enzyme by nitric oxide and YC-1 but is not involved in heme binding (2003), J. Biol. Chem., 278, 12590-12597.
[Sitaramayya 2002] Sitaramayya, A. Soluble guanylate cyclases in the retina (2002), Mol. Cell. Biochem., 230, 177-186.
[Rambotti 2002] Rambotti, M.G.; Spreca, A.; Giambanco, I.; Sorci, G.; Donato, R. Ultracytochemistry as a tool for the study of the cellular and subcellular localization of membrane-bound guanylate cyclase (GC) activity. Applicability to both receptor-activated and receptor-independent GC activity (2002), Mol. Cell. Biochem., 230, 85-96.
[Martin 2003] Martin, E.; Sharina, I.; Kots, A.; Murad, F. A constitutively activated mutant of human soluble guanylyl cyclase (sGC): Implication for the mechanism of sGC activation (2003), Proc. Natl. Acad. Sci. USA, 100, 9208-9213.
[Ruiz-Stewart 2004] Ruiz-Stewart, I.; Tiyyagura, S.R.; Lin, J.E.; Kazerounian, S.; Pitari, G.M.; Schulz, S.; Martin, E.; Murad, F.; Waldman, S.A. Guanylyl cyclase is an ATP sensor coupling nitric oxide signaling to cell metabolism (2004), Proc. Natl. Acad. Sci. USA, 101, 37-42.
[Yamazaki 2005] Yamazaki, M.; Usukura, J.; Yamazaki, R.K.; Yamazaki, A. ATP binding is required for physiological activation of retinal guanylate cyclase (2005), Biochem. Biophys. Res. Commun., 338, 1291-1298.
[Derbyshire 2005] Derbyshire, E.R.; Tran, R.; Mathies, R.A.; Marletta, M.A. Characterization of nitrosoalkane binding and activation of soluble guanylate cyclase (2005), Biochemistry, 44, 16257-16265.
[Karow 2005] Karow, D.S.; Pan, D.; Davis, J.H.; Behrends, S.; Mathies, R.A.; Marletta, M.A. Characterization of functional heme domains from soluble guanylate cyclase (2005), Biochemistry, 44, 16266-16274.
[Winger 2005] Winger, J.A.; Marletta, M.A. Expression and characterization of the catalytic domains of soluble guanylate cyclase: interaction with the heme domain (2005), Biochemistry, 44, 4083-4090.
[Schmidt 2004] Schmidt, K.G.; Geyer, O.; Mittag, T.W. Adenylyl and guanylyl cyclase activity in the choroid (2004), Exp. Eye Res., 78, 901-907.
[Linder 2004] Linder, J.U.; Castro, L.I.; Guo, Y.L.; Schultz, J.E. Functional chimeras between the catalytic domains of the mycobacterial adenylyl cyclase Rv1625c and a Paramecium guanylyl cyclase (2004), FEBS Lett., 568, 151-154.
[Gille 2004] Gille, A.; Lushington, G.H.; Mou, T.C.; Doughty, M.B.; Johnson, R.A.; Seifert, R. Differential inhibition of adenylyl cyclase isoforms and soluble guanylyl cyclase by purine and pyrimidine nucleotides (2004), J. Biol. Chem., 279, 19955-19969.
[Zhou 2004] Zhou, Z.; Gross, S.; Roussos, C.; Meurer, S.; Muller-Esterl, W.; Papapetropoulos, A. Structural and functional characterization of the dimerization region of soluble guanylyl cyclase (2004), J. Biol. Chem., 279, 24935-24943.
[Chang 2005] Chang, F.J.; Lemme, S.; Sun, Q.; Sunahara, R.K.; Beuve, A. Nitric oxide-dependent allosteric inhibitory role of a second nucleotide binding site in soluble guanylyl cyclase (2005), J. Biol. Chem., 280, 11513-11519.
[Russwurm 2005] Russwurm, M.; Koesling, D. Purification and characterization of NO-sensitive guanylyl cyclase (2005), Methods Enzymol., 396, 492-501.
[Cary 2005] Cary, S.P.; Winger, J.A.; Marletta, M.A. Tonic and acute nitric oxide signaling through soluble guanylate cyclase is mediated by nonheme nitric oxide, ATP, and GTP (2005), Proc. Natl. Acad. Sci. USA, 102, 13064-13069.
[Duda 2008] Duda, T.; Sharma, R.K. ONE-GC membrane guanylate cyclase, a trimodal odorant signal transducer (2008), Biochem. Biophys. Res. Commun., 367, 440-445.
[Huang 2007] Huang, S.H.; Rio, D.C.; Marletta, M.A. Ligand binding and inhibition of an oxygen-sensitive soluble guanylate cyclase, Gyc-88E, from Drosophila (2007), Biochemistry, 46, 15115-15122.
[Madhani 2006] Madhani, M.; Okorie, M.; Hobbs, A.J.; MacAllister, R.J. Reciprocal regulation of human soluble and particulate guanylate cyclases in vivo (2006), Br. J. Pharmacol., 149, 797-801.
[Bidmon 2006] Bidmon, H.J.; Mohlberg, H.; Habermann, G.; Buse, E.; Zilles, K.; Behrends, S. Cerebellar localization of the NO-receptive soluble guanylyl cyclase subunits-alpha(2)/beta (1) in non-human primates (2006), Cell Tissue Res., 326, 707-714.
[Poulos 2006] Poulos, T.L. Soluble guanylate cyclase (2006), Curr. Opin. Struct. Biol., 16, 736-743.
[Mueller 2006] Mueller, D.; Cortes-Dericks, L.; Budnik, L.T.; Brunswig-Spickenheier, B.; Pancratius, M.; Speth, R.C.; Mukhopadhyay, A.K.; Middendorff, R. Homologous and lysophosphatidic acid-induced desensitization of the atrial natriuretic peptide receptor, guanylyl cyclase-A, in MA-10 leydig cells (2006), Endocrinology, 147, 2974-2985.
[Huang 2006] Huang, Y.H.; Wei, C.C.; Su, Y.H.; Wu, B.T.; Ciou, Y.Y.; Tu, C.F.; Cooper, T.G.; Yeung, C.H.; Chu, S.T.; Tsai, M.T.; Yang, R.B. Localization and characterization of an orphan receptor, guanylyl cyclase-G, in mouse testis and sperm (2006), Endocrinology, 147, 4792-4800.
[Isenberg 2006] Isenberg, J.S.; Ridnour, L.A.; Thomas, D.D.; Wink, D.A.; Roberts, D.D.; Espey, M.G. Guanylyl cyclase-dependent chemotaxis of endothelial cells in response to nitric oxide gradients (2006), Free Radic. Biol. Med., 40, 1028-1033.
[Yazawa 2006] Yazawa, S.; Tsuchiya, H.; Hori, H.; Makino, R. Functional characterization of two nucleotide-binding sites in soluble guanylate cyclase (2006), J. Biol. Chem., 281, 21763-21770.
[Boon 2006] Boon, E.M.; Davis, J.H.; Tran, R.; Karow, D.S.; Huang, S.H.; Pan, D.; Miazgowicz, M.M.; Mathies, R.A.; Marletta, M.A. Nitric oxide binding to prokaryotic homologs of the soluble guanylate cyclase beta1 H-NOX domain (2006), J. Biol. Chem., 281, 21892-21902.
[Martin 2006] Martin, E.; Berka, V.; Bogatenkova, E.; Murad, F.; Tsai, A.L. Ligand selectivity of soluble guanylyl cyclase: effect of the hydrogen-bonding tyrosine in the distal heme pocket on binding of oxygen, nitric oxide, and carbon monoxide (2006), J. Biol. Chem., 281, 27836-27845.
[Winger 2007] Winger, J.A.; Derbyshire, E.R.; Marletta, M.A. Dissociation of nitric oxide from soluble guanylate cyclase and heme-nitric oxide/oxygen binding domain constructs (2007), J. Biol. Chem., 282, 897-907.
[Pifarre 2007] Pifarre, P.; Garcia, A.; Mengod, G. Species differences in the localization of soluble guanylyl cyclase subunits in monkey and rat brain (2007), J. Comp. Neurol., 500, 942-957.
[Vermehren 2006] Vermehren, A.; Langlais, K.K.; Morton, D.B. Oxygen-sensitive guanylyl cyclases in insects and their potential roles in oxygen detection and in feeding behaviors (2006), J. Insect Physiol., 52, 340-348.
[Alfonzo 2006] Alfonzo, M.J.; de Aguilar, E.P.; de Murillo, A.G.; de Villarroel, S.S.; de Alfonzo, R.G.; Borges, A.; de Becemberg, I.L. Characterization of a G protein-coupled guanylyl cyclase-B receptor from bovine tracheal smooth muscle (2006), J. Recept. Signal Transduct. Res., 26, 269-297.
[Pitari 2006] Pitari, G.M.; Li, T.; Baksh, R.I.; Waldman, S.A. Exisulind and guanylyl cyclase C induce distinct antineoplastic signaling mechanisms in human colon cancer cells (2006), Mol. Cancer Ther., 5, 1190-1196.
[Rothkegel 2007] Rothkegel, C.; Schmidt, P.M.; Atkins, D.J.; Hoffmann, L.S.; Schmidt, H.H.; Schroeder, H.; Stasch, J.P. Dimerization region of soluble guanylate cyclase characterized by bimolecular fluorescence complementation in vivo (2007), Mol. Pharmacol., 72, 1181-1190.
[Kwezi 2007] Kwezi, L.; Meier, S.; Mungur, L.; Ruzvidzo, O.; Irving, H.; Gehring, C. The Arabidopsis thaliana brassinosteroid receptor (AtBRI1) contains a domain that functions as a guanylyl cyclase in vitro (2007), PLoS ONE, 2, e449.
[Hodson 2006] Hodson, C.A.; Ambrogi, I.G.; Scott, R.O.; Mohler, P.J.; Milgram, S.L. Polarized apical sorting of guanylyl cyclase C is specified by a cytosolic signal (2006), Traffic, 7, 456-464.
[Mingone 2008] Mingone, C.J.; Ahmad, M.; Gupte, S.A.; Chow, J.L.; Wolin, M.S. Heme oxygenase-1 induction depletes heme and attenuates pulmonary artery relaxation and guanylate cyclase activation by nitric oxide (2008), Am. J. Physiol. Heart Circ. Physiol., 294, H1244-H1250.
[Cabilla 2009] Cabilla, J.P.; Ronchetti, S.A.; Nudler, S.I.; Miler, E.A.; Quinteros, F.A.; Duvilanski, B.H. Nitric oxide sensitive-guanylyl cyclase subunits expression changes during estrous cycle in anterior pituitary glands (2009), Am. J. Physiol. Endocrinol. Metab., 296, 731-737.
[Zhou 2008a] Zhou, Z.; Pyriochou, A.; Kotanidou, A.; Dalkas, G.; van Eickels, M.; Spyroulias, G.; Roussos, C.; Papapetropoulos, A. Soluble guanylyl cyclase activation by HMR-1766 (ataciguat) in cells exposed to oxidative stress (2008), Am. J. Physiol. Heart Circ. Physiol., 295, H1763-H1771.
[Perkins 2009] Perkins, W.J.; Kost, S.L.; Danielson, M.A. Prolonged NO treatment decreases alpha adrenoreceptor agonist responsiveness in porcine pulmonary artery due to persistent soluble guanylyl cyclase activation (2009), Am. J. Physiol. Lung Cell Mol. Physiol., 296, 666-673.
[Egemnazarov 2008] Egemnazarov, B.; Sydykov, A.; Schermuly, R.T.; Weissmann, N.; Stasch, J.P.; Sarybaev, A.S.; Seeger, W.; Grimminger, F.; Ghofrani, H.A. Novel soluble guanylyl cyclase stimulator BAY 41-2272 attenuates ischemia/reperfusion induced lung injury (2008), Am. J. Physiol. Lung Cell Mol. Physiol., 296, L462-L469.
[Zhou 2008b] Zhou, Z.; Sayed, N.; Pyriochou, A.; Roussos, C.; Fulton, D.; Beuve, A.; Papapetropoulos, A. Protein kinase G phosphorylates soluble guanylyl cyclase on serine 64 and inhibits its activity (2008), Arterioscler. Thromb. Vasc. Biol., 28, 1803-1810.
[Singh 2009] Singh, S.; Gray, T.; Wurster, R.D. Nitric oxide and carbon monoxide synthesizing enzymes and soluble guanylyl cyclase within neurons of adult human cardiac ganglia (2009), Auton. Neurosci., 145, 93-98.
[Rosenzweig 2009] Rosenzweig, D.H.; Nair, K.S.; Levay, K.; Peshenko, I.V.; Crabb, J.W.; Dizhoor, A.M.; Slepak, V.Z. Interaction of retinal guanylate cyclase with the alpha subunit of transducin: potential role in transducin localization (2009), Biochem. J., 417, 803-812.
[Derbyshire 2008] Derbyshire, E.R.; Gunn, A.; Ibrahim, M.; Spiro, T.G.; Britt, R.D.; Marletta, M.A. Characterization of two different five-coordinate soluble guanylate cyclase ferrous-nitrosyl complexes (2008), Biochemistry, 47, 3892-3899.
[Capece 2008] Capece, L.; Estrin, D.A.; Marti, M.A. Dynamical characterization of the heme NO oxygen binding (HNOX) domain. Insight into soluble guanylate cyclase allosteric transition (2008), Biochemistry, 47, 9416-9427.
[Coffey 2008] Coffey, M.J.; Phare, S.M.; Luo, M.; Peters-Golden, M. Guanylyl cyclase and protein kinase G mediate nitric oxide suppression of 5-lipoxygenase metabolism in rat alveolar macrophages (2008), Biochim. Biophys. Acta, 1781, 299-305.
[Antosova 2008] Antosova, M.; Strapkova, A.; Turcan, T. Exogenous irritant-induced airway hyperreactivity and inhibition of soluble guanylyl cyclase (2008), Biol. Res. Nurs., 10, 93-101.
[Tian 2008] Tian, X.; Michal, A.M.; Li, P.; Wolfe, H.R.; Waldman, S.A.; Wickstrom, E. STa peptide analogs for probing guanylyl cyclase C (2008), Biopolymers, 90, 713-723.
[Kumar 2009] Kumar, P.; Bolden, G.; Arise, K.K.; Krazit, S.T.; Pandey, K.N. Regulation of natriuretic peptide receptor-A gene expression and stimulation of its guanylate cyclase activity by transcription factor Ets-1 (2009), Biosci. Rep., 29, 57-70.
[El-Awady 2008] El-Awady, M.S.; Smirnov, S.V.; Watson, M.L. Desensitization of the soluble guanylyl cyclase/cGMP pathway by lipopolysaccharide in rat isolated pulmonary artery but not aorta (2008), Br. J. Pharmacol., 155, 1164-1173.
[Haramis 2008] Haramis, G.; Zhou, Z.; Pyriochou, A.; Koutsilieris, M.; Roussos, C.; Papapetropoulos, A. cGMP-independent anti-tumour actions of the inhibitor of soluble guanylyl cyclase, ODQ, in prostate cancer cell lines (2008), Br. J. Pharmacol., 155, 804-813.
[Hoenicka 2008] Hoenicka, M.; Schmid, C. Cardiovascular effects of modulators of soluble guanylyl cyclase activity (2008), Cardiovasc. Hematol. Agents Med. Chem., 6, 287-301.
[Brahmajothi 2008] Brahmajothi, M.V.; Campbell, D.L. Heterogeneous expression of NO-activated soluble guanylyl cyclase in mammalian heart: implications for NO- and redox-mediated indirect versus direct regulation of cardiac ion channel function (2008), Channels, 1, 353-365.
[Sayed 2008] Sayed, N.; Kim, D.D.; Fioramonti, X.; Iwahashi, T.; Duran, W.N.; Beuve, A. Nitroglycerin-induced S-nitrosylation and desensitization of soluble guanylyl cyclase contribute to nitrate tolerance (2008), Circ. Res., 103, 606-614.
[Schreier 2008] Schreier, B.; Boerner, S.; Voelker, K.; Gambaryan, S.; Schaefer, S.C.; Kuhlencordt, P.; Gassner, B.; Kuhn, M. The heart communicates with the endothelium through the guanylyl cyclase-A receptor: acute handling of intravascular volume in response to volume expansion (2008), Endocrinology, 149, 4193-4199.
[Schermuly 2008] Schermuly, R.T.; Stasch, J.P.; Pullamsetti, S.S.; Middendorff, R.; Mueller, D.; Schlueter, K.D.; Dingendorf, A.; Hackemack, S.; Kolosionek, E.; Kaulen, C.; Dumitrascu, R.; Weissmann, N.; Mittendorf, J.; Klepetko, W.; Seeger, W.; Ghofrani, H.A.; Grimminger, F. Expression and function of soluble guanylate cyclase in pulmonary arterial hypertension (2008), Eur. Respir. J., 32, 881-891.
[Grimminger 2009] Grimminger, F.; Weimann, G.; Frey, R.; Voswinckel, R.; Thamm, M.; Boelkow, D.; Weissmann, N.; Mueck, W.; Unger, S.; Wensing, G.; Schermuly, R.T.; Ghofrani, H.A. First acute haemodynamic study of soluble guanylate cyclase stimulator riociguat in pulmonary hypertension (2009), Eur. Respir. J., 33, 785-792.
[Jankowska 2008] Jankowska, A.; Burczy?ska, B.; Duda, T.; Warchol, J.B. Rod outer segment membrane guanylate cyclase type 1 (ROS-GC1) calcium-modulated transduction system in the sperm (2008), Fertil. Steril., 93, 904-912.
[Bolin 2009] Bolin, C.; Cardozo-Pelaez, F. Characterization of oxidized guanosine 5-triphosphate as a viable inhibitor of soluble guanylyl cyclase (2009), Free Radic. Biol. Med., 46, 828-835.
[Stasch 2009] Stasch, J.P.; Hobbs, A.J. NO-independent, haem-dependent soluble guanylate cyclase stimulators (2009), Handb. Exp. Pharmacol., 191, 277-308.
[Schmidt 2009] Schmidt, H.H.; Schmidt, P.M.; Stasch, J.P. NO- and haem-independent soluble guanylate cyclase activators (2009), Handb. Exp. Pharmacol., 191, 309-339.
[Zhang 2008] Zhang, Q.; Saito, Y.; Naya, N.; Imagawa, K.; Somekawa, S.; Kawata, H.; Takeda, Y.; Uemura, S.; Kishimoto, I.; Nakao, K. The specific mineralocorticoid receptor blocker eplerenone attenuates left ventricular remodeling in mice lacking the gene encoding guanylyl cyclase-A (2008), Hypertens. Res., 31, 1251-1256.
[Ellis 2008] Ellis, D.Z.; Dismuke, W.M.; Chokshi, B.M. Characterization of soluble guanylate cyclase in NO-induced increases in aqueous humor outflow facility and in the trabecular meshwork (2008), Invest. Ophthalmol. Vis. Sci., 50, 1808-1813.
[Tesmer 2008] Tesmer, J.J. Guanylyl cyclase sees the light (2008), J. Biol., 7, 31.
[Roy 2008] Roy, B.; Halvey, E.J.; Garthwaite, J. An enzyme-linked receptor mechanism for nitric oxide-activated guanylyl cyclase (2008), J. Biol. Chem., 283, 18841-18851.
[Marro 2008] Marro, M.L.; Peiro, C.; Panayiotou, C.M.; Baliga, R.S.; Meurer, S.; Schmidt, H.H.; Hobbs, A.J. Characterization of the human alpha1 beta1 soluble guanylyl cyclase promoter: key role for NF-kappaB(p50) and CCAAT-binding factors in regulating expression of the nitric oxide receptor (2008), J. Biol. Chem., 283, 20027-20036.
[Peshenko 2008] Peshenko, I.V.; Olshevskaya, E.V.; Dizhoor, A.M. Binding of guanylyl cyclase activating protein 1 (GCAP1) to retinal guanylyl cyclase (RetGC1). The role of individual EF-hands (2008), J. Biol. Chem., 283, 21747-21757.
[Maron 2009] Maron, B.A.; Zhang, Y.Y.; Handy, D.E.; Beuve, A.; Tang, S.S.; Loscalzo, J.; Leopold, J.A. Aldosterone increases oxidant stress to impair guanylyl cyclase activity by cysteinyl thiol oxidation in vascular smooth muscle cells (2009), J. Biol. Chem., 284, 7665-7672.